MNXR121977: reaction in the MetaNetX namespace

Reaction: LSM-6641 + an oxidized flavin + H2O = gibberellin A7 + a reduced flavin + O2
Not balanced or not checked.
Compounds:
- LSM-6641 (MNXM1364190; chebi:95296), C19H22O6, charge 0, SMILES C=C1C[C@]23C[C@@]1(O)CC[C@H]2[C@@]12C=C[C@H](O)[C@](C)(C(=O)O1)[C@H]2[C@@H]3C(=O)O
- an oxidized flavin (MNXM729100; chebi:60531), C12H8N4O2*, charge -1, SMILES [*]N1C2=CC(C)=C(C)C=C2N=C2C(=O)[N-]C(=O)N=C21
- H2O (WATER; mnx:WATER), H2O, charge 0, SMILES [H]O[H]
- gibberellin A7 (MNXM1364249; chebi:32903), C19H22O5, charge 0, SMILES C=C1C[C@]23C[C@H]1CC[C@H]2[C@@]12C=C[C@H](O)[C@](C)(C(=O)O1)[C@H]2[C@@H]3C(=O)O
- a reduced flavin (MNXM728238; chebi:62787), C12H11N4O2*, charge 0, SMILES [*]N1C2=CC(C)=C(C)C=C2NC2=C1NC(=O)NC2=O
- O2 (MNXM735438; chebi:15379), O2, charge 0, SMILES O=O
EC numbers: 1.14.14

The same reaction in each source database:
- MetaCyc RXN-7621: gibberellin A7 + dioxygen + a reduced [NADPH-hemoprotein reductase] => gibberellin A3 + H2O + an oxidized [NADPH-hemoprotein reductase]
